Reaction: pentalenolactone F [side 1] + H(+) [side 2] + ADP [side 2] + phosphate [side 2] = pentalenolactone F [side 2] + ATP [side 2] + H2O [side 2]
Mass and charge balanced. Transport between compartments.

The same reaction in each source database:
- ModelSEED: H2O [inside] + ATP [inside] + pentalenolactone F [inside] = ADP [inside] + Phosphate [inside] + H+ [inside] + pentalenolactone F [outside]

Names: xenobiotic-transporting ATPase; 3.6.3.44-RXN.ce.metaexp.CPD-13622_CPD-13622; ATP phosphohydrolase (steroid-exporting); ATP phosphohydrolase (xenobiotic-exporting); MDR protein; P-glycoprotein; PDR protein; multidrug-resistance protein; pleiotropic-drug-resistance protein; steroid-transporting ATPase
EC numbers: 3.6.3.44 (Transferred entry: 7.6.2.2)
Source identifiers: ModelSEED rxn18749
MetaNetX MNXR175052
